MNXR159753: Dt-Diaphorase: NADP Quinone Oxireductase

Reaction: H(+) + NADPH + dopaminechrome = NADP(+) + leukoaminochrome
Mass and charge balanced.
Compounds:
- H(+) (MNXM1; mnx:PROTON), H, charge 1, SMILES [H+]
- NADPH (MNXM738702; chebi:57783), C21H26N7O17P3, charge -4, SMILES NC(=O)C1=CN([C@@H]2O[C@H](COP(=O)([O-])OP(=O)([O-])OC[C@H]3O[C@@H](N4C=NC5=C4N=CN=C5N)[C@H](OP(=O)([O-])[O-])[C@@H]3O)[C@@H](O)[C@H]2O)C=CC1
- dopaminechrome (MNXM744408; chebi:189002), C8H7NO2, charge 0, SMILES O=C1C=C2CCNC2=CC1=O
- NADP(+) (MNXM5; chebi:58349), C21H25N7O17P3, charge -3, SMILES NC(=O)C1=CC=C[N+]([C@@H]2O[C@H](COP(=O)([O-])OP(=O)([O-])OC[C@H]3O[C@@H](N4C=NC5=C4N=CN=C5N)[C@H](OP(=O)([O-])[O-])[C@@H]3O)[C@@H](O)[C@H]2O)=C1
- leukoaminochrome (MNXM741777; chebi:74683), C8H9NO2, charge 0, SMILES OC1=CC2=C(C=C1O)NCC2

The same reaction in each source database:
- BiGG NADPQNOXR (Dt-Diaphorase: NADP Quinone Oxireductase): Nicotinamide adenine dinucleotide phosphate + Leukoaminochrome = H+ + Nicotinamide adenine dinucleotide phosphate - reduced + 2,3-Dihydro-1H-Indole-5,6-Dione
- VMH NADPQNOXR: h + Nicotinamide adenine dinucleotide phosphate - reduced + 2,3-Dihydro-1H-Indole-5,6-Dione => Nicotinamide adenine dinucleotide phosphate + leukoaminochrome
